CRYGC (crystallin, gamma C)
Signalling relations curated in SPIKE. Organism: Homo sapiens.

- Interacts with: CRYAB [PMID 11700327]; CRYBB2 [PMID 11700327]; CRYAA [PMID 11700327]